One subsystem of Published model iMP429_fixed, a genome-scale metabolic model of an organism that the file does not name: 15 reactions and 11 genes.
The model file names no subsystems; reactions are grouped by the subsystem or pathway that their identifiers have in BiGG, VMH, KEGG or MetaCyc, so a group may be only a fragment of its pathway.

- H+ + 2 pyruvate => (S)-2-Acetolactate + CO2 in the cytosol. acetolactate synthase Also catalyzes ACHBS (EC 2.2.1.6), encoded by stu0923 or (stu1873 and stu1872).
- (R)-2,3-Dihydroxy-3-methylbutanoate + NADP+ <=> (S)-2-Acetolactate + H+ + NADPH in the cytosol. ketol acid reductoisomerase 2 3 dihydroxy 3 methylbutanoate (EC 1.1.1.383, 1.1.1.86), encoded by stu1871.
- (R)-2,3-Dihydroxy-3-methylbutanoate => 3-Methyl-2-oxobutanoate + H2O in the cytosol. dihydroxy acid dehydratase 2 3 dihydroxy 3 methylbutanoate (EC 4.2.1.9), encoded by stu1874 or stu1604.
- 3-Methyl-2-oxobutanoate + Acetyl-CoA + H2O => 3-Carboxy-3-hydroxy-4-methylpentanoate + CoA + H+ in the cytosol. 2 isopropylmalate synthase (EC 2.3.3.13), encoded by stu1203.
- 2-Isopropylmaleate + H2O <=> 3-Carboxy-3-hydroxy-4-methylpentanoate in the cytosol. 2 isopropylmalate hydratase (EC 4.2.1.33), encoded by stu1200 and stu1201.
- 2-Oxoglutarate + L-Valine <=> 3-Methyl-2-oxobutanoate + L-Glutamate in the cytosol. valine transaminase (EC 2.6.1.42, 2.6.1.6), encoded by stu0590.
- 2-Oxoglutarate + L-Isoleucine <=> (S)-3-Methyl-2-oxopentanoate + L-Glutamate in the cytosol. isoleucine transaminase (EC 2.6.1.42), encoded by stu0590.
- 2-Oxoglutarate + L-Leucine <=> 4-Methyl-2-oxopentanoate + L-Glutamate in the cytosol. leucine transaminase (EC 2.6.1.42, 2.6.1.6, 2.6.1.67), encoded by stu0590.
- 3-Carboxy-2-hydroxy-4-methylpentanoate + NAD+ => 3-Carboxy-4-methyl-2-oxopentanoate + H+ + NADH in the cytosol. 3 isopropylmalate dehydrogenase (EC 1.1.1.85), encoded by stu1202.
- 3-Carboxy-4-methyl-2-oxopentanoate + H+ => 4-Methyl-2-oxopentanoate + CO2 in the cytosol. 2 Oxo 4 methyl 3 carboxypentanoate decarboxylation (EC 1.1.1.85), no gene assigned.
- 3-Carboxy-2-hydroxy-4-methylpentanoate <=> 2-Isopropylmaleate + H2O in the cytosol. 3 isopropylmalate dehydratase (EC 4.2.1.33), encoded by stu1200 and stu1201.
- L-Threonine => 2-Oxobutanoate + Ammonium in the cytosol. L threonine deaminase (EC 4.3.1.19), no gene assigned.
- 2-Oxobutanoate + H+ + pyruvate => (S)-2-Aceto-2-hydroxybutanoate + CO2 in the cytosol. 2 aceto 2 hydroxybutanoate synthase (EC 2.2.1.6), encoded by stu0923 or (stu1873 and stu1872).
- (S)-2-Aceto-2-hydroxybutanoate + H+ + NADPH <=> (R)-2,3-Dihydroxy-3-methylpentanoate + NADP+ in the cytosol. ketol acid reductoisomerase 2 Acetolactate (EC 1.1.1.86), encoded by stu1871.
- (R)-2,3-Dihydroxy-3-methylpentanoate => (S)-3-Methyl-2-oxopentanoate + H2O in the cytosol. Dihydroxy acid dehydratase 2 3 dihydroxy 3 methylpentanoate (EC 4.2.1.9), encoded by stu1874 or stu1604.

Genes: stu0923, stu1873, stu1872, stu1874, stu1604, stu0590, stu1202, stu1200, stu1201, stu1203, stu1871

Subsystem: Valine, leucine, and isoleucine metabolism